Organism: Homo sapiens

Regulation collected from pathway and interaction resources:
- NOD1 (Nucleotide-binding oligomerization domain-containing protein 1) activates [this gene product] [Macrophage; PMID 10512755, 11207625, 15489856, 16513653]
- NOD2 (Nucleotide-binding oligomerization domain-containing protein 2) activates [this gene product] [Macrophage; PMID 16319062]

Intercellular roles and location: ecm, extracellular, ligand, secreted

Target: DEFB104A
Identifier: Q8WTQ1
Protein name: Beta-defensin 104